Equation: protochlorophyllide a + NADP(+) = 3,8-divinyl protochlorophyllide a + NADPH + H(+)
Left side:
- protochlorophyllide a [protochlorophyllide(2−)]: CHEBI:83350; formula C35H30MgN4O5, charge -2; SMILES C=Cc1c(C)c2n3c1=CC1=[N+]4C(=Cc5c(C)c6c7n5[Mg-2]34[N+]3=C(C=2)C(C)=C(CCC(=O)[O-])C3=C7[C-](C(=O)OC)C6=O)C(CC)=C1C
- NADP(+) [NADP(3−)]: CHEBI:58349; formula C21H25N7O17P3, charge -3; SMILES NC(=O)c1ccc[n+]([C@@H]2O[C@H](COP(=O)([O-])OP(=O)([O-])OC[C@H]3O[C@@H](n4cnc5c(N)ncnc54)[C@H](OP(=O)([O-])[O-])[C@@H]3O)[C@@H](O)[C@H]2O)c1
Right side:
- 3,8-divinyl protochlorophyllide a [2,4-divinyl protochlorophyllide a(2−)]: CHEBI:58632; formula C35H28MgN4O5, charge -2; SMILES C=CC1=C(C)C2=[N+]3C1=Cc1c(C)c4c5n1[Mg-2]31n3c(c(C)c(C=C)c3=C2)=CC2=[N+]1C(=C5[C-](C(=O)OC)C4=O)C(CCC(=O)[O-])=C2C
- NADPH [NADPH(4−)]: CHEBI:57783; formula C21H26N7O17P3, charge -4; SMILES NC(=O)C1=CN([C@@H]2O[C@H](COP(=O)([O-])OP(=O)([O-])OC[C@H]3O[C@@H](n4cnc5c(N)ncnc54)[C@H](OP(=O)([O-])[O-])[C@@H]3O)[C@@H](O)[C@H]2O)C=CC1
- H(+) [hydron]: CHEBI:15378; formula H, charge 1; SMILES [H+]
Reaction SMILES (left to right): C=CC1=C(C)/C2=C/C3=[N+]4C(=C5C6=C(C(=O)[C-]5C(=O)OC)/C(C)=C5/C=C7/C(CC)=C(C)C8=[N+]7[Mg-2]4(N65)N2/C1=C\8)C(CCC(=O)[O-])=C3C.NC(=O)C1=CC=C[N+]([C@@H]2O[C@H](COP(=O)([O-])OP(=O)([O-])OC[C@H]3O[C@@H](N4C=NC5=C4N=CN=C5N)[C@H](OP(=O)([O-])[O-])[C@@H]3O)[C@@H](O)[C@H]2O)=C1>>C=CC1=C(C)/C2=C/C3=[N+]4C(=C5C6=C(C(=O)[C-]5C(=O)OC)/C(C)=C5/C=C7/C(C=C)=C(C)C8=[N+]7[Mg-2]4(N65)N2/C1=C\8)C(CCC(=O)[O-])=C3C.NC(=O)C1=CN([C@@H]2O[C@H](COP(=O)([O-])OP(=O)([O-])OC[C@H]3O[C@@H](N4C=NC5=C4N=CN=C5N)[C@H](OP(=O)([O-])[O-])[C@@H]3O)[C@@H](O)[C@H]2O)C=CC1.[H+]
Status: approved, chemically balanced.

Enzymes curated in Swiss-Prot (5 proteins, 5 organisms):
- Arabidopsis thaliana (Mouse-ear cress): DVR (Q1H537; experimental; PMID:15632054, PMID:17991629)
- Cucumis sativus (Cucumber): DVR (J9RYI6; experimental; PMID:23154534)
- Oryza sativa subsp. indica (Rice): DVR (D5L1S4; experimental; PMID:20484022, PMID:23154534)
- Zea mays (Maize): DVR (B6SZW0; experimental; PMID:23154534)
- Oryza sativa subsp. japonica (Rice): DVR (Q10LH0; by similarity)

Literature: PMID:15632054, PMID:20484022, PMID:11488624, PMID:16666133, PMID:8678296, PMID:17148453, PMID:1390630, PMID:17991629, PMID:23154534

Enzyme classification: EC 1.3.1.75, 3,8-divinyl protochlorophyllide a 8-vinyl-reductase (NADPH)
Gene Ontology function: GO:0033728 3,8-divinyl protochlorophyllide a 8-vinyl-reductase (NADPH) activity
Cross-references: KEGG R06896; MetaCyc RXN1F-72
Rhea entry RHEA:48884.
